Reaction: UDP + Delphin + H(+) = UDP-alpha-D-glucose + Mirtillin
Mass and charge balanced.
Compounds:
- UDP (MNXM1102128; chebi:58223), C9H11N2O12P2, charge -3, SMILES O=C1C=CN([C@@H]2O[C@H](COP(=O)([O-])OP(=O)([O-])[O-])[C@@H](O)[C@H]2O)C(=O)N1
- Delphin (MNXM1371156; seedM:cpd15028), C27H30O17, charge 0, SMILES O=C1C=C2OC(C3=CC(O)=C(O)C(O)=C3)=C(O[C@@H]3O[C@H](CO)[C@@H](O)[C@H](O)[C@H]3O)C=C2C(O[C@@H]2O[C@H](CO)[C@@H](O)[C@H](O)[C@H]2O)=C1
- H(+) (MNXM1; mnx:PROTON), H, charge 1, SMILES [H+]
- UDP-alpha-D-glucose (MNXM1364019; chebi:58885), C15H22N2O17P2, charge -2, SMILES O=C1C=CN([C@@H]2O[C@H](COP(=O)([O-])OP(=O)([O-])O[C@H]3O[C@H](CO)[C@@H](O)[C@H](O)[C@H]3O)[C@@H](O)[C@H]2O)C(=O)N1
- Mirtillin (MNXM1368205; seedM:cpd08920), C21H20O12, charge 0, SMILES O=C1C=C(O)C=C2OC(C3=CC(O)=C(O)C(O)=C3)=C(O[C@@H]3O[C@H](CO)[C@@H](O)[C@H](O)[C@H]3O)C=C12

The same reaction in each source database:
- ModelSEED: UDP-glucose + Mirtillin = UDP + Delphin
- ModelSEED: Mirtillin + UDP-GLUCOSE = UDP + Delphin

Names: R07911; UDP-alpha-D-glucose:delphinidin-3-O-beta-D-glucoside 5-O-glucosyltransferase; delphinidin 3-O-glucoside 5-O-glucosyltransferase; RXN-8228.c
EC numbers: 2.4.1.-
Source identifiers: ModelSEED rxn07701, ModelSEED rxn24707
MetaNetX MNXR198250
